SLC22A3 (solute carrier family 22 (extraneuronal monoamine transporter), member 3)
Signalling relations curated in SPIKE. Organism: Homo sapiens.

- Interacts with: FASLG [PMID 19807924]; NCK1 [PMID 17474147]; ABL1 [PMID 17474147]; FOXD3 [PMID 11891324]; MTTP [PMID 17474147]